Text mining of the figure suggests these Homo sapiens genes: TGFBR1, CTSK, MYD88, TIRAP, TRAP1, SMAD4, CD14, RAN, IRF8, SMAD3, AGAP2, STAT3
Text mining of the figure suggests these Mus musculus genes: Tgfbr1, Ctsk, Myd88, Tirap, Trap1, Smad4, Cd14, Ran, Irf8, Smad3, Agap2, Stat3

Caption: CTSK is strongly expressed in colorectal cancer, ovarian cancer, gastric cancer and melanoma and promotes the invasion and metastasis of these cancers. Mainly associated with the TLR signaling pathway, CTSK binds to the TLR4 receptor and activates the pathway to function.
Paper: Cathepsin K: A Versatile Potential Biomarker and Therapeutic Target for Various Cancers. Die Qian, et al. Curr Oncol. 2022 Aug;29(8):5963-5987. PMC9406569, F6
Pathway figure: Cathepsin K: A Versatile Potential Biomarker and Therapeutic Target for Various Cancers
